BMPR1B+BMPR2
Organism: Homo sapiens
Identifier: complex of O00238_Q13873

Regulation collected from pathway and interaction resources:
- BMP2 (Bone morphogenetic protein 2) activates BMPR1B+BMPR2 [CellChatDB, CellPhoneDB, DLRP, HPMR, ICELLNET, KEGG-MEDICUS; PMID 26893264, 10880444, 11263668, 12700180, 15064755, 27252362, 7811286, 9872992, 18436533]
- BMP4 (Bone morphogenetic protein 4) activates BMPR1B+BMPR2 [CellChatDB, CellPhoneDB, DLRP, HPMR, ICELLNET, KEGG-MEDICUS; PMID 26893264, 11282024, 27252362, 7644468, 7673243, 7811286, 8006002, 8702914, 18436533]
- GDF5 (Growth/differentiation factor 5) activates BMPR1B+BMPR2 [CellChatDB, CellPhoneDB, HPMR, ICELLNET, KEGG-MEDICUS; PMID 26893264, 11282024, 15569154, 27252362, 8702914, 9525338, 27481709]
- BMP7 (Bone morphogenetic protein 7) activates BMPR1B+BMPR2 [CellChatDB, CellPhoneDB, DLRP, HPMR, ICELLNET, KEGG-MEDICUS; PMID 26893264, 10631182, 27252362, 7791754, 8605097, 27481709]
- BMP15 (Bone morphogenetic protein 15) activates BMPR1B+BMPR2 [CellChatDB, CellPhoneDB, DLRP, HPMR, ICELLNET, KEGG-MEDICUS; PMID 26893264, 12419820, 26003656, 27252362, 17878607]
- BMP6 (Bone morphogenetic protein 6) activates BMPR1B+BMPR2 [CellChatDB, CellPhoneDB, DLRP, ICELLNET, KEGG-MEDICUS; PMID 26893264, 10504300, 11401330, 27252362, 27481709]
- GDF6 (Growth/differentiation factor 6) activates BMPR1B+BMPR2 [CellChatDB, CellPhoneDB, HPMR, ICELLNET, KEGG-MEDICUS; PMID 26893264, 16049014, 27252362, 9525338, 27481709]
- BMP8B (Bone morphogenetic protein 8B) activates BMPR1B+BMPR2 [CellChatDB, DLRP, ICELLNET, KEGG-MEDICUS; PMID 26893264, 27252362, 31127068, 27481709]
- GDF7 (Growth/differentiation factor 7) activates BMPR1B+BMPR2 [CellChatDB, CellPhoneDB, HPMR, ICELLNET, KEGG-MEDICUS; PMID 26893264, 16049014, 27252362, 27481709]
- BMP5 (Bone morphogenetic protein 5) activates BMPR1B+BMPR2 [CellChatDB, CellPhoneDB, DLRP, ICELLNET, KEGG-MEDICUS; PMID 26893264, 27252362, 27481709]
- BMP8A (Bone morphogenetic protein 8A) activates BMPR1B+BMPR2 [CellChatDB, CellPhoneDB, ICELLNET, KEGG-MEDICUS; PMID 26893264, 28465413, 27481709]
- Signalling regulators without a cited paper, each inhibits BMPR1B+BMPR2: BAMBI [CellChatDB-cofactors]

Intercellular roles and location: cell surface, extracellular, plasma membrane, plasma membrane transmembrane, receptor, transmembrane